megalomicin C (cpd23661) in ModelSEED biochemistry

formula C46H84N2O16, charge 2, mass 918.0; SMILES CC[C@H]1OC(=O)[C@H](C)[C@@H](O[C@H]2C[C@@](C)(OC(C)=O)[C@@H](O)[C@H](C)O2)[C@H](C)[C@@H](O[C@H]2O[C@@H](C)C[C@@H]([NH+](C)C)[C@@H]2O)[C@](C)(O[C@H]2C[C@@H]([NH+](C)C)[C@@H](O)[C@H](C)O2)C[C@@H](C)C(=O)[C@H](C)[C@@H](O)[C@]1(C)O; InChIKey NUUJSKZDERPQHB-WOEOKSAPSA-P

Synonyms: megalomycin C

MetaCyc CPD-12967

Formed in:
- H2O [inside] + ATP [inside] + megalomicin C [inside] => ADP [inside] + Phosphate [inside] + H+ [inside] + megalomicin C [outside] (rxn18733, EC 3.6.3.44)